Caption: Putative biosynthetic pathway of alkaloids 1–3 from picrinine
Paper: Monoterpenoid Indole Alkaloids from Inadequately Dried Leaves of Alstonia scholaris. Xu-Jie Qin, et al. Nat Prod Bioprospect. 2015 Aug;5(4):185-193. PMC4567994, F1
Pathway figure: Putative biosynthetic pathway of alkaloids 1–3 from picrinine
